# Alzheimer disease
KEGG network variation map nt06460, Homo sapiens
Category: Disease view; Neurodegenerative disease

## Members
  mGluR5-Ca2+ -apoptotic pathway (N00984): Glutamate -> GRM5 -> GNAQ -> PLCB -> IP3 -> ITPR -> Ca2+ -- MCU -> Ca2+(mito) -- MPTP -> CYCS == APAF1 -> CASP9 -> (CASP3,CASP7)
  Mutation-caused aberrant Abeta to mGluR5-Ca2+ -apoptotic pathway (N01002): APP* -> Abeta -> GRM5 -> GNAQ -> PLCB -> IP3 -> ITPR -> Ca2+ -- MCU -> Ca2+(mito) -- MPTP -> CYCS == APAF1 -> CASP9 -> CASP3
  Mutation-caused aberrant PSEN1 to mGluR5-Ca2+ -apoptotic pathway (N01008): PSEN1* -> ITPR -> Ca2+ -- MCU -> Ca2+(mito) -- MPTP -> CYCS
  Mutation-caused aberrant PSEN to mGluR5-Ca2+ -apoptotic pathway (N01007): (PSEN1*,PSEN2*) -> RYR3 -> Ca2+ -- MCU -> Ca2+(mito) -- MPTP -> CYCS == APAF1 -> CASP9 -> (CASP3,CASP7)
  mAChR-Ca2+ -apoptotic pathway (N01000): ACh -> mAChR -> GNAQ -> PLCB -> IP3 -> ITPR -> Ca2+ -- MCU -> Ca2+(mito) -- MPTP -> CYCS
  Mutation-caused aberrant Abeta to mAchR-Ca2+ -apoptotic pathway (N01001): APP* -> Abeta -> mAChR -> GNAQ -> PLCB -> IP3 -> ITPR -> Ca2+ -- MCU -> Ca2+(mito) -- MPTP -> CYCS
  VGCC-Ca2+ -apoptotic pathway (N00967): Ca2+(extracellular) -- VGCC -> Ca2+ -- MCU -> Ca2+(mito) -- MPTP -> CYCS == APAF1 -> CASP9 -> (CASP3,CASP7)
  Mutation-caused aberrant Abeta to VGCC-Ca2+ -apoptotic pathway (N01004): APP* -> Abeta -> VGCC(L-type) -> Ca2+ -- MCU -> Ca2+(mito) -- MPTP -> CYCS
  Mutation-caused aberrant Abeta to VGCC-Ca2+ -apoptotic pathway (N01006): APP* -> Abeta -> PPID -> MPTP -> CYCS
  Transport of calcium (N00970): Glutamate -> NMDAR -> Ca2+
  Mutation-caused aberrant Abeta to transport of calcium (N01003): APP* -> Abeta -> NMDAR -> Ca2+ -- MCU -> Ca2+(mito) -- MPTP -> CYCS
  26S proteasome-mediated protein degradation (N01029): (Protein+UB) -- 26S -> Peptide
  Mutation-caused aberrant Abeta to 26S proteasome-mediated protein degradation (N01060): APP* -> Abeta -| 26S
  PERK-ATF4 signaling pathway (N01009): EIF2AK3 -> EIF2S1 -> ATF4 => DDIT3
  Mutation-caused aberrant PSEN1 to PERK-ATF4 signaling pathway (N01010): PSEN1* -| EIF2AK3 -> EIF2S1 -> ATF4 => DDIT3
  IRE1a-XBP1 signaling pathway (N01011): ERN1 -> XBP1 => DDIT3
  Mutation-caused aberrant PSEN1 to IRE1a-XBP1 signaling pathway (N01012): PSEN1* -| ERN1 -> XBP1
  IRE1a-JNK signaling pathway (N01013): ERN1 -> TRAF2 -> MAP3K5 -> MAP2K7 -> JNK
  Mutation-caused aberrant Abeta to IRE1a-JNK signaling pathway (N01014): APP* -> Abeta -> MAP3K5 -> MAP2K7 -> JNK
  ATF6-mediated transcription (N01015): ATF6 => (DDIT3,XBP1,HSPA5)
  Mutation-caused aberrant PSEN1 to ATF6-mediated transcription (N01016): PSEN1* -| ATF6 => (DDIT3,XBP1)
  Crosstalk between extrinsic and intrinsic apoptotic pathways (N00146): (FASLG,TNFSF10) -> (FAS,TNFRSF10B) -> FADD -> (CASP8,CASP10) -> BID -> (BAX,BAK1) -> CYCS == APAF1 -> CASP9 -> (CASP3,CASP7)
  Mutation-caused aberrant Abeta to crosstalk between extrinsic and intrinsic apoptotic pathways (N01005): APP* -> Abeta -> FAS -> FADD -> CASP8 -> BID -> (BAX,BAK1) -> CYCS == APAF1 -> CASP9 -> CASP3
  AGE-RAGE signaling pathway (N00994): AGE -> AGER -> RAS -> RAF -> MEK -> ERK -> NFKB => (TNF,IL6,NOS2)
  Mutation-caused aberrant Abeta to AGE-RAGE signaling pathway (N00996): APP* -> Abeta -> AGER -> RAS -> RAF -> MEK -> ERK -> NFKB => (TNF,IL6,NOS2)
  Electron transfer in Complex I (N00995): NADH -- CxI -> Q
  Mutation-caused aberrant Abeta to electron transfer in Complex I (N00997): APP* -> Abeta -> CHRNA7 -> Ca2+ -> CAPN -> CDK5R1 -- CDK5 -> MAPT -| CxI -> Q
  Electron transfer in Complex II (N00988): Succinate -- CxII -> QH2
  Manganese to electron transfer in Complex II (N01402): Mn2+ -| CxII -> QH2
  Electron transfer in Complex IV (N00998): CytC -- CxIV -> H2O
  Mutation-caused aberrant Abeta to electron transfer in Complex IV (N00999): APP* -> Abeta -| CxIV -> H2O
  Anterograde axonal transport (N00978): (KIF5+KLC) == (TUBA+TUBB)
  Mutation-caused aberrant PSEN1 to anterograde axonal transport (N01017): PSEN1* -> GSK3B -| (KIF5+KLC)
  Mutation-caused aberrant Abeta to anterograde axonal transport (N01018): APP* -> Abeta -> CHRNA7 -> Ca2+ -> CAPN -> CDK5R1 == CDK5 -> MAPT -| (TUBA+TUBB)
  Zn to anterograde axonal transport (N01403): Zn2+ -> GSK3B -> MAPT -| (TUBA+TUBB)
  Iron to anterograde axonal transport (N01414): Fe2+ -> CDK5 -> MAPT -| (TUBA+TUBB)
  NEP-mediated Abeta degradation (N01415): NEP -| Abeta
  Mercury to NEP-mediated Abeta degradation (N01416): Hg -| NEP

## Diseases
  Alzheimer disease (H00056)

## Cross-references
  PATH: hsa05010
